SNARE complex STX17-SNAP47-VAMP7
Organism: Homo sapiens
Complex Portal accession: CPX-26400
Assembly: Heterotrimer

SNARE complex required for the fusion of the double-membraned autophagosome with the single-membraned lysosome during both selective autophagy under non-starvation conditions and starvation-induced autophagy. Mediates membrane fusion through the spontaneous assembly of four complementary SNARE (soluble N-ethylmaleimide-sensitive factor attachment protein receptors) motifs. SNAREs bind to each other in-trans, that is, with SNAREs anchored in each apposed tethered membrane. The assembly process leads to a tight connection between the fusing membranes and initiates membrane fusion..

Properties: When interacting sets of SNAREs are combined, the SNARE motifs spontaneously associate to form elongated coiled coils of four intertwined, parallel alpha-helices (a SNAREpin), with each helix being provided by a different SNARE motif. The centre of the bundle contains 16 stacked layers of interacting side chains. These layers are largely hydrophobic, except for a central 0 layer that contains three highly conserved glutamine (Q) residues and one highly conserved arginine (R) residue. SNARE motifs are classified into Qa-, Qb-, Qc- and R-SNAREs and the hetero-oligomeric SNARE complexes that drive membrane fusion require that each parallel four-helix bundles is invariant and contains one each of the Qa-, Qb-, Qc- and R-SNAREs. SNAP47 contains both a Qb- and Qc-SNARE motif.

Gene Ontology: SNARE complex (GO:0031201); lysosomal membrane (GO:0005765); autophagosome membrane (GO:0000421); vesicle fusion (GO:0006906); macroautophagy (GO:0016236); cellular response to starvation (GO:0009267)

Components:
1. VAMP7 (Vesicle-associated membrane protein 7, UniProt P51809), 1 copy
2. STX17 (Syntaxin-17, UniProt P56962), 1 copy
3. SNAP47 (Synaptosomal-associated protein 47, UniProt Q5SQN1), 1 copy

Evidence: biological system reconstruction evidence based on inference from background scientific knowledge used in manual assertion (ECO:0005547)
References: PMID 25686604, PMID 29790818, PMID 37848589, PMID 23217709, PMID 30655294, PMID 38534345, PMID 38182888